Regulon: RutR regulon
Organism: Chromohalobacter salexigens DSM 3043
Source: RegPrecise 3
Regulator type: Transcription factor
Regulation mode: repressor
Size: 4 genes in 2 operons
Method: comparative genomics reconstruction; positions are relative to the first gene's start codon
Biological process: Pyrimidine utilization
Effector: Uracil
Regulator family: TetR
Regulator locus tag: Csal_1790
Regulog: RutR - Oceanospirillales/Alteromonadales

Regulated operons:
- rutR. Site: GTATGACCATCTGGTCAACT at -87 (score 5). Genes: rutR (Csal_1790): Transcriptional regulator RutR of pyrimidine catabolism, TetR family.
- xdhA-xdhB-xdhC. Site: AGTTGACCAGATGGTCATAC at -75 (score 5). Genes: xdhA (Csal_1789): Xanthine dehydrogenase, iron-sulfur cluster and FAD-binding subunit A (1.17.1.4); xdhB (Csal_1788): Xanthine dehydrogenase, molybdenum binding subunit (EC 1.17.1.4); xdhC (Csal_1787): XdhC protein (assists in molybdopterin insertion into xanthine dehydrogenase).
